Reaction: Glycerophosphoglycoglycerolipid <=> Lipoteichoic acid
KEGG reaction R10864

## Equation
Glycerophosphoglycoglycerolipid <=> Lipoteichoic acid

## Compounds
* Lipoteichoic acid (C06042, C92H201O140P25R2)
* Glycerophosphoglycoglycerolipid (C20897, C20H33O20PR2)

## Pathways
* Glycerolipid metabolism (map00561)
* Metabolic pathways (map01100)

## Comment
* incomplete reaction
* multi-step reaction
